Compound: Rofecoxib
KEGG compound C07590

[Properties]
  Formula: C17H14O4S
  Exact mass: 314.0613
  Mol weight: 314.36

[Comment]
  Same as: D00568

[Cross-references]
  CAS: 162011-90-7
  PubChem: 9792
  ChEBI: 8887
  PDB-CCD: RCX[PDBj]
  NIKKAJI: J1.041.252H
